Kinetic measurements of one enzymatic reaction
Bacillus subtilis: enzyme, thiO (O31616). Source: Glycine oxidase from Bacillus subtilis: role of histidine 244 and methionine 261 (PMID 17573175).
  forward direction

Reaction: Benzoate + Glycine oxidase <-> Enzyme-ligand complex (SABIO-RK)